MIR302C (microRNA 302c)
Signalling relations curated in SPIKE. Organism: Homo sapiens.

- Downstream: MIR302C inhibits (-) ESR1. Luciferase activity assay [Leivonen 2009, PMID 19684618]